# Dimethylsulfonioacetate
KEGG compound C03392

Properties
Formula: C4H9O2S
Exact mass: 121.0323
Mol weight: 121.18

Reactions
Dimethylsulfonioacetate + L-Homocysteine <=> S-Methylthioglycolate + L-Methionine + H+ (R04153, EC 2.1.1.3)

Cross-references
PubChem: 6223
NIKKAJI: J376.054E
